Regulon: ModE2 regulon
Organism: Methylobacillus flagellatus KT
Source: RegPrecise 3
Regulator type: Transcription factor
Regulation mode: repressor (activator)
Size: 5 genes in 2 operons
Method: comparative genomics reconstruction; positions are relative to the first gene's start codon
Biological process: Molybdopterin biosynthesis
Effector: Molybdate
Regulator family: ModE
Regulator locus tag: Mfla_2293
Regulog: ModE2 - Various betaproteobacteria

Regulated operons:
- modE2. Site: TGTAAGTCCTTCGGTCAATACTAACA at -79 (score 6). Genes: modE2 (Mfla_2293): Molybdate-responsive transcriptional regulator ModE2, ModE family.
- moaA-mobA-mobB-moeA. Site: TGTTAGTATTGACCGAAGGACTTACA at -48 (score 6). Genes: moaA (Mfla_2294): Molybdenum cofactor biosynthesis protein MoaA; mobA (Mfla_2295): Molybdopterin-guanine dinucleotide biosynthesis protein MobA; mobB (Mfla_2296): Molybdopterin-guanine dinucleotide biosynthesis protein MobB; moeA (Mfla_2297): Molybdopterin biosynthesis protein MoeA.
